Apelin receptor (gene APLNR, UniProt Q9WV08, HMDBP12620); also called Angiotensin receptor-like 1, G-protein coupled receptor APJ, MSR

Organism: Mus musculus
Specific function: Receptor for apelin receptor early endogenous ligand (APELA) and apelin (APLN) hormones coupled to G proteins that inhibit adenylate cyclase activity. Plays a key role in early development such as gastrulation, blood vessels formation and heart morphogenesis by acting as a receptor for APELA hormone (PubMed:28854362, PubMed:28890073, PubMed:28663440). May promote angioblast migration toward the embryonic midline, i.e. the position of the future vessel formation, during vasculogenesis (By similarity). Promotes sinus venosus (SV)-derived endothelial cells migration into the developing heart to promote coronary blood vessel development (PubMed:28890073). Plays also a role in various processes in adults such as regulation of blood vessel formation, blood pressure, heart contractility and heart failure (PubMed:28371822).
Domains: 7tm_1 (PF00001)

Pathways
Apelin signaling pathway (map04371); Neuroactive ligand-receptor interaction (map04080)

Associated metabolites
Apelin

Gene Ontology
Biological process: negative regulation of cAMP-mediated signaling; heart looping; vascular associated smooth muscle cell differentiation; regulation of gap junction assembly; positive regulation of release of sequestered calcium ion into cytosol; apelin receptor signaling pathway; coronary vasculature development; positive regulation of inhibitory G protein-coupled receptor phosphorylation; vasculogenesis; positive regulation of blood vessel endothelial cell proliferation involved in sprouting angiogenesis; endocardial cushion formation; aorta development; atrioventricular valve development; positive regulation of angiogenesis; venous blood vessel development; blood vessel development; heart development; vasculature development; angiogenesis; regulation of gene expression; adult heart development; gastrulation; regulation of body fluid levels; ventricular septum morphogenesis; G-protein coupled receptor signaling pathway; positive regulation of histone deacetylation; negative regulation of gene expression
Cellular component: plasma membrane; membrane; integral to membrane
Molecular function: apelin receptor activity; G protein-coupled receptor activity

References
PMID 15489334, PMID 16141072, PMID 28663440, PMID 10473142, PMID 28854362, PMID 26611206, PMID 28890073